NOVA2 (neuro-oncological ventral antigen 2)
Signalling relations curated in SPIKE. Organism: Homo sapiens.

- Interacts with: PCBP3 (IP) [PMID 16713569]; HNRNPK (IP) [PMID 16713569]